Polypeptide chain elongation in Methylacidiphilum infernorum (isolate V4) (Methylokorus infernorum (strain V4))

Class: Protein biosynthesis

Member: Elongation factor P, gene efp (Minf_0664), UniProt B3E058
  Location: Cytoplasm
  Function: Involved in peptide bond synthesis. Stimulates efficient translation and peptide-bond synthesis on native or reconstituted 70S ribosomes in vitro. Probably functions indirectly by altering the affinity of the ribosome for aminoacyl-tRNA, thus increasing their reactivity as acceptors for peptidyl transferase.
  Evidence for the pathway: by sequence model
